eriodictyol C-glucosylation (MetaCyc pathway)

4 reactions in ModelSEED biochemistry, ordered through shared intermediates.

1. O2 + Eriodictyol + Reduced flavin <=> H2O + H+ + Flavin + 2-hydroxyeriodictyol
  unnamed reaction, rxn47092
2. 2-hydroxyeriodictyol <=> 1-(3,4-dihydroxyphenyl)-3-(2,4,6-trihydroxyphenyl)propane-1,3-dione
  2-hydroxyeriodictyol tautomerase, rxn44798
3. UDP-glucose + 1-(3,4-dihydroxyphenyl)-3-(2,4,6-trihydroxyphenyl)propane-1,3-dione => UDP + H+ + 1-(3,4-dihydroxyphenyl)-3-(3-C-glucosyl-2,4,6-trihydroxyphenyl)propane-1,3-dione
  unnamed reaction, rxn47922; dG'0 -14.2 +/- 0.7 kcal/mol (eQuilibrator)
4. 1-(3,4-dihydroxyphenyl)-3-(3-C-glucosyl-2,4,6-trihydroxyphenyl)propane-1,3-dione <=> H2O + 2 H+ + Orientin
  2-hydroxyeriodictyol 8C-glucoside dehydratase, rxn40875; EC 4.2.1.M14

Classes: Flavone Biosynthesis; Flavonoid Biosynthesis; Phenylpropanoid Derivative Biosynthesis; Secondary Metabolite Biosynthesis